Possible Homo sapiens genes, matched automatically to the figure's text: CUL2, CR1, CUL3

Caption: A) Calculated intermediate and transition state for the major pathway with L2 that affords the syn-1,2-diamine via IN-9 and TS-XI. B) Calculated (L2)copper–azomethine ylide IN-10 and transition state TS-XII that affords the anti-1,2-diamine isomer. C) Addition of azomethine ylide IN-10 via TS-XIII is a high energy pathway towards syn-1,2-diamines. D) The lowest energy pathway, TS-XIV, towards syn-1,2-diamines with Josiphos L3 proceeds from allyl–copper IN-8, which is greater in energy than the addition to afford 1,4-diamines. Energies calculated for R1, R3 = H, R2 = Ph
Paper: Preparation of 1,4-Diamines by Enantio- and Diastereoselective Cu–Josiphos–Catalyzed Reductive Couplings of Azatrienes and Imines. Regiodivergence Enabled by Catalyst Structure and Reagent Tailoring. Pengfei Zhou, et al. J Am Chem Soc. 2025 Aug 13;147(32). PMC12340725, F2
Pathway figure: A) Calculated intermediate and transition state for the major pathway with L2 that affords the syn-1,2-diamine via IN-9 and TS-XI
